MNXR202383: reaction in the MetaNetX namespace

Reaction: glutarate [side 1] + xanthurenate [side 2] = glutarate [side 2] + xanthurenate [side 1]
Mass and charge balanced. Transport between compartments.
Compounds:
- glutarate (MNXM1021; chebi:30921), C5H6O4, charge -2, SMILES O=C([O-])CCCC(=O)[O-]
- xanthurenate (MNXM5989; chebi:71201), C10H6NO4, charge -1, SMILES O=C([O-])C1=CC(O)=C2C=CC=C(O)C2=N1

The same reaction in each source database:
- Rhea 76003: xanthurenate(out) + glutarate(in) = xanthurenate(in) + glutarate(out)
